MNXR201877: reaction in the MetaNetX namespace

Reaction: PMF [side 1] + oxaloacetate [side 2] + phosphate [side 1] = PMF [side 2] + oxaloacetate [side 1] + phosphate [side 2]
Mass and charge balanced. Transport between compartments.
Compounds:
- PMF (MNXM01; mnx:PMF), H, charge 1, SMILES [H+]
- oxaloacetate (MNXM46; chebi:16452), C4H2O5, charge -2, SMILES O=C([O-])CC(=O)C(=O)[O-]
- phosphate (MNXM9; chebi:43474), HO4P, charge -2, SMILES [H]OP(=O)([O-])[O-]

The same reaction in each source database:
- Rhea 73303: oxaloacetate(out) + phosphate(in) + H(+)(in) = oxaloacetate(in) + phosphate(out) + H(+)(out)
